Regulon: LiuR regulon
Organism: Shewanella amazonensis SB2B
Source: RegPrecise 3
Regulator type: Transcription factor
Regulation mode: repressor
Size: 28 genes in 8 operons
Method: comparative genomics reconstruction; positions are relative to the first gene's start codon
Biological process: Branched-chain amino acid degradation
Regulator family: MerR
Regulator locus tag: Sama_1363
Regulog: LiuR - Shewanellaceae

Regulated operons:
Operon gltB-gltD
  Site: GTTGACGTTAACGTAACC at -191 (score 5.8)
  gltB (Sama_0857): glutamate synthase, large subunit
  gltD (Sama_0856): glutamate synthase, small subunit
Operon bkdA1-bkdA2-bkdB
  Site: GTTTACGTTAACGTAATG at -81 (score 6.2)
  bkdA1 (Sama_1709): 3-methyl-2-oxobutanoate dehydrogenase complex, E1 component, alpha subunit
  bkdA2 (Sama_1710): 3-methyl-2-oxobutanoate dehydrogenase complex, E1 component, beta subuni
  bkdB (Sama_1711): 3-methyl-2-oxobutanoate dehydrogenase complex, E2 component
Operon ldh
  Site: CTTTACGTTGACGTAAAG at -164 (score 6)
  ldh (Sama_2067): leucine dehydrogenase
Operon aceB-Sama_2380
  Site: GTTTACGTAAAGGTAAGA at -516 (score 5.3)
  aceB (Sama_2381): malate synthase A
  Sama_2380: isocitrate lyase
Operon thrA-thrB-thrC
  Site: GGTTACCTTTACGTTAAG at -363 (score 5.1)
  thrA (Sama_0905): aspartate kinase
  thrB (Sama_0906): homoserine kinase
  thrC (Sama_0907): threonine synthase
Operon liuR-liuA-liuB-liuC-liuD-liuE-liuF-liuG
  Site: CTTTACCTTTACGTAAAC at -65 (score 6)
  liuR (Sama_1363): branched chain amino acid metabolism regulator, MerR family
  liuA (Sama_1362): isovaleryl-CoA dehydrogenase
  liuB (Sama_1361): 3-methylcrotonyl CoA carboxylase, beta subunit
  liuC (Sama_1360): methylglutaconyl-CoA hydratase
  liuD (Sama_1359): methylcrotonyl-CoA carboxylase, biotin-containing subunit
  liuE (Sama_1358): hydroxymethylglutaryl-CoA lyase
  liuF (Sama_1357): acetyl-CoA:acetoacetate-CoA transferase, beta subunit
  liuG (Sama_1356): acetyl-CoA:acetoacetate-CoA transferase, alpha subunit
Operon ivdA-ivdB-ivdC-ivdD-ivdE-ivdF-ivdG
  Site: CTTTACGTTCGCGTAAAC at -110 (score 5.9)
  ivdA (Sama_1375): 3-ketoacyl-CoA thiolase
  ivdB (Sama_1376): methylmalonate-semialdehyde dehydrogenase
  ivdC (Sama_1377): branched-chain acyl-CoA dehydrogenase
  ivdD (Sama_1378): enoyl-CoA hydratase
  ivdE (Sama_1379): 3-hydroxyisobutyryl-CoA hydrolase
  ivdF (Sama_1380): 3-hydroxyisobutyrate dehydrogenase
  ivdG (Sama_1381): 3-hydroxyacyl-CoA dehydrogenase
Operon etfB-etfA
  Site: GTTGACGTTTACGTTAAC at -106 (score 5.5)
  etfB (Sama_1169): electron transfer flavoprotein, beta subunit
  etfA (Sama_1170): electron transfer flavoprotein, alpha subunit
